testosterone degradation (anaerobic) (MetaCyc pathway; reactions matched in BKMS-react)

1. testosterone + acceptor = 17beta-hydroxyandrost-1,4-diene-3-one + reduced acceptor
   enzyme: 3-oxosteroid 1-dehydrogenase (EC 1.3.99.4)
   note: natural substrates, generic
   ids: MetaCyc RXN-21484; BRENDA BS258846
2. 1-dehydrotestosterone + reduced two electron carrier = Delta1-dihydrotestosterone + oxidized electron carrier
   enzyme:  (EC 1.3.99)
   note: natural substrates, generic
   ids: MetaCyc RXN-21485
3. Delta1-dihydrotestosterone + H2O = 1,17-dihydroxyandrostan-3-one
   enzyme: no enzyme assigned
   note: natural substrates
   ids: MetaCyc RXN-21486
4. Delta1-dihydrotestosterone + oxidized electron carrier = androsta-1-ene-3,17-dione + reduced two electron carrier
   enzyme:  (EC 1.1.1)
   note: natural substrates, generic
   ids: MetaCyc RXN-21496
5. 1,17-dihydroxyandrostan-3-one + oxidized electron carrier = 17-hydroxyandrostan-1,3-dione + reduced two electron carrier
   enzyme: no enzyme assigned
   note: natural substrates, generic
   ids: MetaCyc RXN-21487
6. 17-hydroxyandrostan-1,3-dione + oxidized electron carrier = androstan-1,3,17-trione + reduced two electron carrier
   enzyme:  (EC 1.1.1)
   note: natural substrates, generic
   ids: MetaCyc RXN-21489
Gene names in square brackets are Swiss-Prot proteins with that EC number.